# small nucleolar RNA SNORA46
KEGG ortholog K26341
Symbol: SNORA46, ACA46

## Functional classification
- KEGG Orthology (KO) > Brite Hierarchies > Protein families: genetic information processing > Ribosome biogenesis
- KEGG Orthology (KO) > Brite Hierarchies > RNA family > Non-coding RNAs
- Ribosome biogenesis > Related small nucleolar RNAs > Box H/ACA snoRNAs > SnoRNAs act as guides for pseudouridynation
- Non-coding RNAs > Small nucleolar RNA

## Genes in model organisms
- Homo sapiens (human): SNORA46
- Mus musculus (house mouse): Gm26493, Gm22652, Gm57752
- Rattus norvegicus (rat): Snora46

## References
- Kiss AM et al. Human box H/ACA pseudouridylation guide RNA machinery. Mol Cell Biol 24:5797-807 (2004) doi:10.1128/MCB.24.13.5797-5807.2004
